# Boldenone
KEGG compound C14502
Also called: 17beta-Boldenone; 17beta-Hydroxyandrost-1,4-diene-3-one

## Properties
  Formula: C19H26O2
  Exact mass: 286.1933
  Mol weight: 286.41

## Classification
  Lipids > ST  Sterol lipids > ST02 Steroids > ST0202 C19 steroids (androgens) and derivatives

## Comment
  Same as: D07536

## Cross-references
  CAS: 846-48-0
  PubChem: 17395502
  ChEBI: 34584
  LIPIDMAPS: LMST02020018
  NIKKAJI: J7.137D
